inpp5e (ZFIN:ZDB-GENE-050809-23)
GO-CAM causal activity model. Organism: Danio rerio.

Annotated activities:
- inpp5e acts causally upstream of or within epithelial cell differentiation involved in kidney development [PMID 27401686]
- inpp5e acts causally upstream of or within cilium assembly [PMID 23022135]
- inpp5e acts causally upstream of or within retina development in camera-type eye [PMID 23022135]
- inpp5e acts causally upstream of or within regulation of cilium assembly [PMID 27401686]
- inpp5e acts causally upstream of or within melanosome transport [PMID 23022135]